ABCD4 (Homo sapiens): relations recorded in Comparative Toxicogenomics Database

ABCD4 controls consumption of cyanocob(III)alamin [PMID 22922874].
ABCD4 is affected by 17beta-estradiol [PMID 31614463]; 4,4'-sulfonyldiphenol [PMID 31601247]; aristolochic acid A [PMID 33212167]; cyclosporin A [PMID 25562108]; leflunomide [PMID 28988120]; methyl methanesulfonate [PMID 23649840]; sunitinib [PMID 31533062]; valproic acid [PMID 23179753, 29154799].